# RBM47
Organism: Homo sapiens
Identifier: A0AV96
Protein name: RNA-binding protein 47

Regulation collected from pathway and interaction resources:
1. FOXP3 (Forkhead box protein P3) regulates transcription of RBM47 [HTRIdb; PMID 20554955]
2. hsa-miR-1-3p targets the mRNA of RBM47 [miRecords; PMID 15685193]

Intercellular roles and location: intracellular